Eid1 (MGI:MGI:1889651)
Organism: Mus musculus
Type: Gene Ontology causal activity model

Annotated activities:
- Eid1 acts causally upstream of or within negative regulation of transcription by RNA polymerase II [GO_REF:0000008]
Other statements:
- Eid1 (located in nucleus) [GO_REF:0000008]